uridine-5'-phosphate biosynthesis

Organism: Homo sapiens
Source: HumanCyc (Pathway Commons 12) PWY-5686

General Background The pyrimidine and purine nucleotides essential components of nucleic acids, and.play a crucial role in growth, development and reproduction, as well as in a large number of essential metabolic progressions such as interconversions from sugars to polysaccharides, glycoproteins and phospholipids. The de novo biosynthesis of pyrimidine nucleotides appears to be one of the most ancient biochemical pathways as it is evolutionary conserved in all species. Although the enzymatic steps in this pathway are conserved throughout all organisms, some differences in the enzymes do exist. For example, in plants and bacteria the three steps leading from carbamoyl-phosphate to orotate are catalyzed by three different proteins, while in mammals they are catalyzed by the single multifunctional cplx-6703 (PMID 8619816). The last two steps of the pathway are carried out by a bi-functional enzyme (at3g54470-monomer) in plants and animals, whereas bacteria express two separate proteins for that purpose. About This Pathway The de novo pyrimidine nucleotide biosynthetic pathway converts bicarbonate, gln, asp and 5-phospho-alpha-D-ribose 1-diphosphate (PRPP) to UMP (UMP), a pyrimidine that can be subsequently converted to other pyrimidines (see pyrimidine ribonucleotides interconversion). The first enzyme, carbpsyn-cplx, forms carbamoyl-phosphate which is not only an intermediate of pyrimidine synthesis but also a precursor for the synthesis of amino acids such as arg, l-citrulline and canavanine. The next step is the condensation of carbamoyl-phosphate with asp forming carbamyul-l-aspartate, which is cyclized to (S)-dihydroorotate, the first intermediate that contains a pyrimidine ring. (S)-dihydroorotate is oxidized to orotate by dihydroorotox-enzrxn. The final two steps, the condensation of orotate with PRPP forming orotidine-5-phosphate (OMP) followed by the decarboylation of OMP to UMP, are carried out by the enzyme orotpdecarb-cplx. The last step is considered as the rate-limiting step of the overall de novo biosynthesis of pyrimidine nucleotides.

Steps in order:

Reaction 1: 2 ATP + L-glutamine + bicarbonate + H2O → L-glutamate + 2 ADP + carbamoyl-phosphate + phosphate + 2 H+
bicarbonate + 2 ATP + gln + H2O → carbamoyl-phosphate + glt + 2 ADP + 2 H+ + phosphate
Takes place in: cytosol
Enzyme or catalyst: CAD protein (EC 6.3.5.5)
Where:
  CAD protein (as a complex) = complex of 6 CAD protein
Evidence (PubMed): 19472
Next: step 2

Reaction 2: L-aspartate + carbamoyl-phosphate → N-carbamoyl-L-aspartate + phosphate + H+
carbamoyl-phosphate + asp → N-carbamoyl-L-aspartate + H+ + phosphate
Takes place in: cytosol
Enzyme or catalyst: CAD protein (EC 2.1.3.2)
Where:
  N-carbamoyl-L-aspartate = N-carbamoyl-L-aspartic acid
Evidence (PubMed): 19472
Next: step 3

Reaction 3: N-carbamoyl-L-aspartate + H+ → (S)-dihydroorotate + H2O
N-carbamoyl-L-aspartate + H+ → H2O + (S)-dihydroorotate
Takes place in: cytosol
Enzyme or catalyst: CAD protein (EC 3.5.2.3)
Evidence (PubMed): 7628474
Next: step 4

Reaction 4: (S)-dihydroorotate + an ubiquinone → orotate + an ubiquinol
UQ + (S)-dihydroorotate [cytosol] → UQH2 + orotate [cytosol]
EC 1.3.5.2
Where:
  UQ = ubiquinones
  UQH2 = ubiquinol
Next: step 5

Reaction 5: 5-phospho-alpha-D-ribose 1-diphosphate + orotate → orotidine-5'-phosphate + diphosphate
5-phospho-alpha-D-ribose 1-diphosphate + orotate → diphosphate + orotidine-5'-phosphate
Takes place in: cytosol
Enzyme or catalyst: Orotidine 5'-phosphate decarboxylase (UMPS) (EC 2.4.2.10)
Next: step 6

Reaction 6: orotidine-5'-phosphate + H+ → CO2 + uridine-5'-phosphate
Bifunctional uridine monophosphate (UMP) synthetase; orotate phosphoribosyltransferase and orotidine monophosphate decarboxylase activities; required for de novo pyrimidine biosynthesis (PMID 11125071)
H+ + orotidine-5'-phosphate → CO2 + UMP
Takes place in: cytosol
Enzyme or catalyst: Orotidine 5'-phosphate decarboxylase (UMPS) (EC 4.1.1.23)
Evidence (PubMed): 6574608, 2767686, 3279416, 6893554, 9042911

Participating genes (2): CAD, UMPS